Organism: Rattus norvegicus
Source: CORUM 5.0

Subunits:
1. Nptx1
2. Nptxr

Complex: Nptxr-Nptx1 complex